7-cyano-7-deazaguanine biosynthesis in Syntrophus aciditrophicus (strain SB)

Class: Purine metabolism

Member: 7-cyano-7-deazaguanine synthase, gene queC (SYNAS_22410), UniProt Q2LVL3, EC 6.3.4.20
  7-carboxy-7-carbaguanine + NH4(+) + 2 ATP => 7-cyano-7-carbaguanine + 2 AMP + 2 diphosphate + 2 H(+) [RHEA:27982]
  7-carboxy-7-carbaguanine + ATP + H(+) => 7-carboxyadenylyl-7-carbaguanine + diphosphate [RHEA:85175]
  7-carboxyadenylyl-7-carbaguanine + NH4(+) => 7-amido-7-carbaguanine + AMP + 2 H(+) [RHEA:85179]
  7-amido-7-carbaguanine + ATP => 7-iminomethyladenylyl-7-carbaguanine + diphosphate [RHEA:85183]
  7-iminomethyladenylyl-7-carbaguanine => 7-cyano-7-carbaguanine + AMP + H(+) [RHEA:85187]
  Cofactors: Zn(2+)
  Function: Catalyzes the ATP-dependent conversion of 7-carboxy-7-deazaguanine (CDG) to 7-cyano-7-deazaguanine (preQ(0)).
  Evidence for the pathway: by sequence model
